Pectin degradation in Escherichia coli O8 (strain IAI1)

Class: Glycan metabolism

Sub-pathway: 2-dehydro-3-deoxy-D-gluconate from pectin
Step 4 of 5: 4-deoxy-L-threo-5-hexosulose-uronate ketol-isomerase, gene kduI (ECIAI1_2953), UniProt B7LY99, EC 5.3.1.17
  5-dehydro-4-deoxy-D-glucuronate = 3-deoxy-D-glycero-2,5-hexodiulosonate [RHEA:23896]
  Cofactors: Zn(2+)
  Function: Catalyzes the isomerization of 5-dehydro-4-deoxy-D-glucuronate to 3-deoxy-D-glycero-2,5-hexodiulosonate.
  Evidence for the pathway: by sequence model
